Glucose 6-P Dehydrogenase—An Antioxidant Enzyme with Regulatory Functions in Skeletal Muscle during Exercise
Glucose 6-P Dehydrogenase—An Antioxidant Enzyme with Regulatory Functions in Skeletal Muscle during Exercise. Esther García-Domínguez, et al. Cells. 2022 Oct;11(19):3041. PMC9563910, F3

Pentose phosphate pathway regulation depends on cellular needs. MODE 1: This mode dominates when the need for R5P is higher than that for NADPH, for instance, in proliferative cells. In this situation, the glycolytic metabolites 3GP and F6P can be converted in R5P through the reversible non-oxidative PPP. The oxidative PPP and its associated NADPH formation are bypassed. MODE 2: This mode occurs when the needs for NADPH and R5P are balanced. Then, ideally, from one molecule of G6P two molecules of NADPH and a molecule of R5P can be obtained with no generation of glycolytic metabolite. MODE 3: This mode is adopted when the cellular need for NADPH exceeds that for R5P and ATP, for instance, during fatty acid synthesis in adipocytes. The non-oxidative phase of the pathway leads to the conversion of ribulose 5-phosphate to fructose 6-phosphate (F6P) and glyceraldehyde 3-phosphate (G3P). Then, these glycolytic metabolites—through gluconeogenesis reactions—form G6P, which can enter again into the PPP to produce more NADPH. MODE 4: In this scenario, the cellular need for NADPH and ATP is higher than that for R5P. As described in PPP mode 3, ribulose 5-P is transformed into G3P and F5P through the non-oxidative branch of the PPP; however, in mode 4, these molecules are metabolized to pyruvate through glycolysis, which is associated with ATP formation.
